A human signalling or metabolic network element (an asterisk marks a variant)

Definition
RET* -> RAS -> RAF -> MEK -> ERK

Steps
Step 1: RET* activates RAS (HRAS, KRAS, NRAS).
Step 2: RAS activates RAF (ARAF, BRAF, RAF1).
Step 3: RAF activates MEK (MAP2K1, MAP2K2).
Step 4: MEK activates ERK (MAPK1, MAPK3).

Variants
- 5979v2 (RET*)  RET mutation

Genes
- RET; ret proto-oncogene (GeneID 5979)
- HRAS; HRas proto-oncogene, GTPase (GeneID 3265)
- KRAS; KRAS proto-oncogene, GTPase (GeneID 3845)
- NRAS; NRAS proto-oncogene, GTPase (GeneID 4893)
- ARAF; A-Raf proto-oncogene, serine/threonine kinase (GeneID 369)
- BRAF; B-Raf proto-oncogene, serine/threonine kinase (GeneID 673)
- RAF1; Raf-1 proto-oncogene, serine/threonine kinase (GeneID 5894)
- MAP2K1; mitogen-activated protein kinase kinase 1 (GeneID 5604)
- MAP2K2; mitogen-activated protein kinase kinase 2 (GeneID 5605)
- MAPK1; mitogen-activated protein kinase 1 (GeneID 5594)
- MAPK3; mitogen-activated protein kinase 3 (GeneID 5595)

The network described above: Mutation-activated RET to RAS-ERK signaling pathway
KEGG network element N01064, Homo sapiens
Type: Variant

Network maps
- ERK signaling (cancer) (nt06210)

Diseases
- Thyroid cancer (H00032)

References
- Giunti S et al. Cellular signaling pathway alterations and potential targeted therapies for medullary thyroid carcinoma. Int J Endocrinol 2013:803171 (2013) doi:10.1155/2013/803171
- Ceolin L et al. Medullary thyroid carcinoma beyond surgery: advances, challenges, and perspectives. Endocr Relat Cancer 26:R499-R518 (2019) doi:10.1530/ERC-18-0574
- Arighi E et al. RET tyrosine kinase signaling in development and cancer. Cytokine Growth Factor Rev 16:441-67 (2005) doi:10.1016/j.cytogfr.2005.05.010
